iRhto1108C (BioModels MODEL2408140001): Styrene degradation
Organism: an unnamed organism
4 reactions and 5 genes.
The model assigns no subsystems; reactions are grouped by the KEGG pathway of their KEGG reaction, so a group may be only a fragment of its pathway.

reaction | equation | compartment | EC | gene rule | PMID
HGENDO_c: Homogentisate:oxygen 1,2-oxidoreductase (decyclizing) | Homogentisate + oxygen → 4-Maleylacetoacetate + H+ | cytoplasm | - | rt7338 | -
MACACI_c: maleylacetoacetate isomerase | 4-Maleylacetoacetate ⇌ Fumarylacetoacetate | cytoplasm | 5.2.1.2 | rt3852 or rt0063 | -
PADAH_c: 2-phenylacetamide amidohydrolase | H2O + 2-Phenylacetamide ⇌ ammonium + phenylacetate | cytoplasm | 3.5.1.4 | AMD2 | -
ACRNAH_x: acrylonitrile aminohydrolase | Acrylonitrile + 2 H2O → Acrylate + ammonium | peroxisome | 3.5.5.7 | rt5418 | -